Thermodynamics of the reactions of pyrophosphate-serine phosphotransferase (EC 2.7.1.80), NIST TECRDB

pyrophosphate(aq) + L-serine(aq) = orthophosphate(aq) + O-phospho-L-serine(aq)
  Cagen L.M.; Friedmann H.C.; J. Biol. Chem.; 247 3382 (1972). Method: spectrophotometry. Buffer: phosphate.
  - K' 480, T 310.15 K, pH 6.7, rating C
  - K' 918, T 310.15 K, pH 7.7, rating C
  - K' 391, T 310.15 K, pH 6.7, rating C
  - K' 991, T 310.15 K, pH 7.7, rating C
  - K' 470, T 310.15 K, pH 6.7, rating C
  - K' 388, T 310.15 K, pH 6.7, rating C